An enzyme

Reaction:
R-CHOH-R' + NADP+ = R-CO-R' + NADPH + H+

Reactions in KEGG:
4-(N-Nitrosomethylamino)-1-(3-pyridyl)-1-butanone + NADPH + H+ <=> 4-(Methylnitrosamino)-1-(3-pyridyl)-1-butanol + NADP+ (R09420)
7,8-Dihydrobiopterin + NADP+ <=> Sepiapterin + NADPH + H+ (R02975)
Prostaglandin F2alpha + NADP+ <=> Prostaglandin E2 + NADPH + H+ (R02581)
Secondary alcohol + NADP+ <=> Ketone + NADPH + H+ (R03557)
6-Lactoyl-5,6,7,8-tetrahydropterin + NADP+ <=> 6-Pyruvoyltetrahydropterin + NADPH + H+ (R04285)

Substrates:
R-CHOH-R'; NADP+

Products:
R-CO-R'; NADPH; H+

Pathways:
Arachidonic acid metabolism (map00590)
Folate biosynthesis (map00790)
Metabolism of xenobiotics by cytochrome P450 (map00980)
Metabolic pathways (map01100)

This enzyme is carbonyl reductase (NADPH).
EC 1.1.1.184
Class: Oxidoreductases > Acting on the CH-OH group of donors > With NAD+ or NADP+ as acceptor
Systematic name: secondary-alcohol:NADP+ oxidoreductase
Also called: aldehyde reductase 1; prostaglandin 9-ketoreductase; xenobiotic ketone reductase; NADPH-dependent carbonyl reductase; ALR3; carbonyl reductase; nonspecific NADPH-dependent carbonyl reductase; carbonyl reductase (NADPH2)

Comment:
Acts on a wide range of carbonyl compounds, including quinones, aromatic aldehydes, ketoaldehydes, daunorubicin and prostaglandins E and F, reducing them to the corresponding alcohol. Si-specific with respect to NADPH [cf. EC 1.1.1.2 alcohol dehydrogenase (NADP+)].

Orthologs:
carbonyl reductase 1 (CBR1, K00079): human CBR1; Arabidopsis AT3G59710, AT5G51030, AT5G61830
carbonyl reductase 2 (CBR2, K00081)
carbonyl reductase 3 (CBR3, K00084): human CBR3

History:
EC 1.1.1.184 created 1983

References:
Ahmed NK et al. Heterogeneity of anthracycline antibiotic carbonyl reductases in mammalian livers. Biochem Pharmacol 27:2713-9 (1978) PMID:31888
Lin YM and Jarabak J. Isolation of two proteins with 9-ketoprostaglandin reductase and NADP-linked 15-hydroxyprostaglandin dehydrogenase activities and studies on their inhibition. Biochem Biophys Res Commun 81:1227-34 (1978) PMID:666816
Wermuth B. Purification and properties of an NADPH-dependent carbonyl reductase from human brain. Relationship to prostaglandin 9-ketoreductase and xenobiotic ketone reductase. J Biol Chem 256:1206-13 (1981) PMID:7005231
